17alpha-Estradiol (cpd01668) in ModelSEED biochemistry

formula C18H24O2, charge 0, mass 272.0; SMILES C[C@]12CC[C@@H]3c4ccc(O)cc4CC[C@H]3[C@@H]1CC[C@H]2O; InChIKey VOXZDWNPVJITMN-SFFUCWETSA-N

Synonyms: (17alpha)-estra-1,3,5(10)-triene-3,17-diol; 1,3,5-estratriene-3,17alpha-diol; 13beta-methyl-1,3,5(10)-gonatriene-3,17alpha-diol; 17-epiestradiol; 17alpha-oestradiol; 3,17alpha-dihydroxyestra-1,3,5(10)-triene; 3,17alpha-dihydroxyoestra-1,3,5(10)-triene; Estradiol-17alpha

KEGG C02537; MetaCyc CPD-351; ChEBI 17160

Consumed in:
- NAD + 17alpha-Estradiol <=> NADH + H+ + Estrone (rxn01688, EC 1.1.1.148)
- NADP + 17alpha-Estradiol <=> NADPH + H+ + Estrone (rxn01689, EC 1.1.1.148)
- 17alpha-Estradiol + NAD-P-OR-NOP <=> H+ + Estrone + NADH-P-OR-NOP (rxn19674, EC 1.1.1.148)
- UDPglucuronate + 17alpha-Estradiol => UDP + H+ + 17alpha-estradiol 3-O-(beta-D-glucuronate) (rxn53374)
- UDPglucuronate + 17alpha-Estradiol <=> UDP + H+ + 17alpha-estradiol 17-O-(beta-D-glucuronate) (rxn53375)